Organism: Homo sapiens
Source: PhosphoSitePlus regulatory sites

Modified sites with a known effect (1):
- K79 sumoylation: DGHEEIIkVYLKGRS | process: carcinogenesis, induced; cell motility, induced; cell growth, induced | PMID 36380570

Protein: TUFT1 (tuftelin 1)
UniProt: Q9NNX1
